GNRHR2: pathway-derived functional interactions
Reactome functional interaction network. Organism: Homo sapiens.

- GNRHR2 is acted on by [catalysis, shared input] CYSLTR1, CYSLTR2.
- GNRHR2 is functionally linked, without direction, to [same complex, shared input] GNA11, GNA14, GNA15, GNAQ, GNB1, GNG2, GNRH1, GNRH2.